Text mining of the figure suggests these Homo sapiens genes: NOTCH1, NOTCH2, NOTCH3, NOTCH4, PSMB6, YY1, DLL1, CSHL1, RBPJ, SMPX, HEY1, HES1, GATD3, HDAC1, HDAC2, HDAC3, HDAC8

Caption: The Notch pathway, showing therapeutic points for targeting Notch3. (1) HDAC inhibitors can enhance Notch3 gene transcription. (2) Notch3 mRNA translation can be inhibited by miRNA. (3) Furin‐like convertase inhibitors can inhibit Notch3 protein folding in the Golgi apparatus. (4) Blocking antibodies can be used to block Notch3 extracellular domain and prevent its interaction with the ligand. (5) ADAM and gamma‐secretase inhibitors can be used to prevent Notch3 protein cleavage and release of Notch3 intracellular domain. (6) Notch3 is translocated to the nucleus, it binds to transcription factors and modifies target gene transcription.Abbreviations: ADAM, disintegrin and metalloprotease; CSL, CBF1/Suppressor of Hairless/Lag‐1; HDACi, histone deacetylase inhibitor; MAML, mastermind‐like protein 1; miRNA, microRNA; NICD3, Notch3 intracellular domain.
Paper: The Role of Notch3 in Cancer. Zviadi Aburjania, et al. Oncologist. 2018 Aug;23(8):900-911. PMC6156186, F1
Pathway figure: Notch pathway, showing therapeutic points for targeting Notch3
